SLC25A26 (Homo sapiens): relations recorded in Comparative Toxicogenomics Database

SLC25A26 is affected by 2-methylcholine [PMID 21179406]; Rosiglitazone [PMID 25572481]; aflatoxin B1 [PMID 30157460]; amiodarone [PMID 19774075]; aristolochic acid A [PMID 33212167]; atrazine [PMID 22378314]; benzo[a]pyrene [PMID 27901495]; bisphenol A [PMID 31601247]; copper(II) sulfate [PMID 19549813]; cyclosporin A [PMID 27989131]; cylindrospermopsin [PMID 24921660]; dicrotophos [PMID 28302478]; doxorubicin [PMID 29803840]; fulvestrant [PMID 31601247]; valproic acid [PMID 25979313, 29154799].